cyclin-dependent kinase 5
KEGG ortholog K02090
Symbol: CDK5
EC: 2.7.11.22

Pathways:
  Axon guidance (map04360)
  Alzheimer disease (map05010)
  Pathways of neurodegeneration - multiple diseases (map05022)
  Cocaine addiction (map05030)

Diseases:
  Lissencephaly (H00268)

Functional classification:
  KEGG Orthology (KO) > Brite Hierarchies > Protein families: metabolism > Protein kinases
  KEGG Orthology (KO) > Brite Hierarchies > Protein families: genetic information processing > Membrane trafficking
  Enzymes > 2. Transferases > 2.7  Transferring phosphorus-containing groups > 2.7.11  Protein-serine/threonine kinases > 2.7.11.22  cyclin-dependent kinase
  Protein kinases > Serine/threonine kinases: CMGC group > CDK family
  Membrane trafficking > Exocytosis > Calcium ion-dependent exocytosis > Kinases and associated proteins

Genes in model organisms:
  Homo sapiens (human): CDK5
  Mus musculus (house mouse): Cdk5
  Drosophila melanogaster (fruit fly): Cdk5
  Caenorhabditis elegans (nematode): cdk-5
  Rattus norvegicus (rat): Cdk5
  Danio rerio (zebrafish): cdk5

Cross-references:
  GO: 0004693

References:
  Meyerson M et al. A family of human cdc2-related protein kinases. EMBO J 11:2909-17 (1992) PMID:1639063
  Zhu J et al. Cdk5: mediator of neuronal development, death and the response to DNA damage. Mech Ageing Dev 132:389-94 (2011) doi:10.1016/j.mad.2011.04.011
  Lopes JP and Agostinho P. Cdk5: multitasking between physiological and pathological conditions. Prog Neurobiol 94:49-63 (2011) doi:10.1016/j.pneurobio.2011.03.006
